Organism: Homo sapiens
Category: Metabolite Pathway / Drug Action

Summary:
Meclizine is a H1-antihistamine. H1-antihistamines interfere with the agonist action of histamine at the H1 receptor and are administered to attenuate inflammatory process in order to treat conditions such as allergic rhinitis, allergic conjunctivitis, and urticaria. Reducing the activity of the NF-κB immune response transcription factor through the phospholipase C and the phosphatidylinositol (PIP2) signalling pathways also decreases antigen presentation and the expression of pro-inflammatory cytokines, cell adhesion molecules, and chemotactic factors. Furthermore, lowering calcium ion concentration leads to increased mast cell stability which reduces further histamine release. First-generation antihistamines readily cross the blood-brain barrier and cause sedation and other adverse central nervous system (CNS) effects (e.g. nervousness and insomnia). Second-generation antihistamines are more selective for H1-receptors of the peripheral nervous system (PNS) and do not cross the blood-brain barrier. Consequently, these newer drugs elicit fewer adverse drug reactions.

Proteins:
Nuclear factor NF-kappa-B p105 subunit (NFKB1, P19838); Inositol 1,4,5-trisphosphate receptor type 1 (ITPR1, Q14643); Protein kinase C alpha type (PRKCA, P17252); Voltage-dependent P/Q-type calcium channel subunit alpha-1A (CACNA1A, O00555); Voltage-dependent L-type calcium channel subunit beta-1 (CACNB1, Q02641); Voltage-dependent calcium channel subunit alpha-2/delta-2 (CACNA2D2, Q9NY47); Histamine H1 receptor (HRH1, P35367); Phospholipase

Genes in the diagram:
PRKCB, GNAQ, PLCB1

Compounds and other labels in the diagram:
Antigen; Calcium; diacylglycerol; Histamine; Inhibition; Inositol 1,4,5-trisphosphate; Meclizine; Phosphatidylinositol 4,5-bisphosphate; Protein

References:
PMID 22035879, PMID 7913608, PMID 2174351, PMID 29126136, PMID 11118617, PMID 10760467, PMID 9628581, PMID 7945203, PMID 7852357, PMID 7500840, PMID 11176968, PMID 10049321, PMID 8898206, PMID 1385409, PMID 1309651, PMID 7916667, PMID 9880589, PMID 10766861, PMID 10762351, PMID 3755548

Pathway: Meclizine H1-Antihistamine Immune Response Action Pathway (SMP0175079, PW176766)